DBNL (drebrin-like)
Signalling relations curated in SPIKE. Organism: Homo sapiens.

- Upstream: ZAP70 activates (+) DBNL by phosphorylation [Han 2003, PMID 14557276]
- Interacts with: HERC2 (IP) [PMID 17353931]; GPS2 (IP) [PMID 17353931]; SH2D4A (IP) [PMID 16189514]; ZAP70 (IP) [PMID 14557276, 16189514]; SH3BP2 [PMID 17306257]; CYP4F8 (Y2H) [PMID 17145710, 17353931]; MAP4K1 [PMID 14729663]; DNM2 [PMID 18453588]; CDK4 (Y2H) [PMID 17145710, 17353931]; DNPEP (Y2H) [PMID 17145710, 17353931]; RB1CC1 (Y2H) [PMID 17145710, 17353931]; EIF2AK2 (Y2H) [PMID 17145710]